Reaction: UDPgalactose + N-Acetyl-beta-D-glucosaminyl-glycopeptide <-> UDP + beta-D-Galactosyl-1,4-N-acetyl-beta-D-glucosaminylglycopeptide (SABIO-RK)
KEGG Reaction: R04495